Organism: Pseudomonas aeruginosa PAO1
Location: Cytoplasmic
General function: pseudouridine synthesis, RNA modification
Specific function: RNA binding, pseudouridine synthase activity

Protein: conserved hypothetical protein (PA3626); also called ygbO